PJVK: pathway-derived functional interactions
Reactome functional interaction network. Organism: Homo sapiens.

PJVK is acted on by [activation] OTOG, OTOGL, STRC.
PJVK is functionally linked, without direction, to [same complex] CAPZA1, CAPZA2, CAPZB, CASK, CDH23, CIB2, CLIC5, EPB41L1, EPB41L3, EPS8, EPS8L2, ESPN, ESPNL, EZR, FSCN2, GRXCR1, GRXCR2, GSN, LHFPL5, MPP1, MSN, MYH9, MYO15A, MYO1C, MYO3A, MYO3B, MYO7A, PCDH15, PLS1, RDX, RIPOR2, SPTAN1, SPTBN1, TMC1, TMC2, TMIE, TPRN, TRIOBP, TWF1, TWF2, USH1C, USH1G, WHRN, XIRP2.